Automatic matches of the figure's words to Homo sapiens gene names (unchecked): CSF1, KITLG, FGF10, ITGA7, ITGA4, BCR, SYK, CD19, RAC1, CHIA, PTEN, CD37, TSC2, RAD1, BAD, MDM2, RHEB, BRCA1, RBL2, MEI1, EIF4E

Caption: Phosphoinositide-3-kinase–protein kinase B/Akt (PI3K-Akt) KEGG pathway map. Graphic representation of PI3K-Akt signaling pathway (modified based on KEGG database) in which DEGs that were found in both BCN150-infected cells and BOS1FL1-infected cells with respect to the control are highlighted in green (up-regulated genes) and red (down-regulated genes). Black stars indicate those genes found exclusively in BOS1FL1-infected cells.
Paper: Transcriptomic Profile of Canine DH82 Macrophages Infected by Leishmania infantum Promastigotes with Different Virulence Behavior. Alicia Mas, et al. Int J Mol Sci. 2022 Feb;23(3):1466. PMC8835757, F6
Pathway figure: Transcriptomic Profile of Canine DH82 Macrophages Infected by Leishmania infantum Promastigotes with Different Virulence Behavior
